Organism: Pseudomonas aeruginosa PAO1
Location: Cytoplasmic
General function: regulation of transcription, DNA-templated
Specific function: sequence-specific DNA binding transcription factor activity

Protein: probable transcriptional regulator (PA4203)